TRNA modification in Pseudoalteromonas translucida (strain TAC 125)

Class: tRNA modification

Member: tRNA-cytidine(32) 2-sulfurtransferase, gene ttcA (PSHAa1852), UniProt Q3IHG8, EC 2.8.1.-
  cytidine(32) in tRNA + S-sulfanyl-L-cysteinyl-[cysteine desulfurase] + AH2 + ATP => 2-thiocytidine(32) in tRNA + L-cysteinyl-[cysteine desulfurase] + A + AMP + diphosphate + H(+) [RHEA:57048]
  Cofactors: Mg(2+), [4Fe-4S] cluster
  Location: Cytoplasm
  Evidence for the pathway: by sequence model
